Pyridoxine 5'-phosphate biosynthesis in Escherichia coli O6:H1 (strain CFT073 / ATCC 700928 / UPEC)

Class: Cofactor biosynthesis

Sub-pathway: pyridoxine 5'-phosphate from D-erythrose 4-phosphate
Step 1 of 5: D-erythrose-4-phosphate dehydrogenase, gene epd (c3505), UniProt P0A9B7, EC 1.2.1.72
  D-erythrose 4-phosphate + NAD(+) + H2O = 4-phospho-D-erythronate + NADH + 2 H(+) [RHEA:12056]
  Location: Cytoplasm
  Function: Catalyzes the NAD-dependent conversion of D-erythrose 4-phosphate to 4-phosphoerythronate.
  Evidence for the pathway: by sequence model
Step 2 of 5: Erythronate-4-phosphate dehydrogenase, gene pdxB (c2865), UniProt Q8FFH2, EC 1.1.1.290
  4-phospho-D-erythronate + NAD(+) = (R)-3-hydroxy-2-oxo-4-phosphooxybutanoate + NADH + H(+) [RHEA:18829]
  Location: Cytoplasm
  Function: Catalyzes the oxidation of erythronate-4-phosphate to 3-hydroxy-2-oxo-4-phosphonooxybutanoate.
  Evidence for the pathway: by sequence model
Step 3 of 5: Phosphoserine aminotransferase, gene serC (c1045), UniProt Q8FJB7, EC 2.6.1.52
  O-phospho-L-serine + 2-oxoglutarate = 3-phosphooxypyruvate + L-glutamate [RHEA:14329]
  4-(phosphooxy)-L-threonine + 2-oxoglutarate = (R)-3-hydroxy-2-oxo-4-phosphooxybutanoate + L-glutamate [RHEA:16573]
  Cofactors: pyridoxal 5'-phosphate
  Location: Cytoplasm
  Function: Catalyzes the reversible conversion of 3-phosphohydroxypyruvate to phosphoserine and of 3-hydroxy-2-oxo-4-phosphonooxybutanoate to phosphohydroxythreonine.
  Evidence for the pathway: by sequence model
Step 4 of 5: 4-hydroxythreonine-4-phosphate dehydrogenase, gene pdxA (c0065), UniProt Q8FL95, EC 1.1.1.262
  4-(phosphooxy)-L-threonine + NAD(+) = 3-amino-2-oxopropyl phosphate + CO2 + NADH [RHEA:32275]
  Cofactors: Zn(2+), Mg(2+), Co(2+)
  Location: Cytoplasm
  Function: Catalyzes the NAD(P)-dependent oxidation of 4-(phosphooxy)-L-threonine (HTP) into 2-amino-3-oxo-4-(phosphooxy)butyric acid which spontaneously decarboxylates to form 3-amino-2-oxopropyl phosphate (AHAP).
  Evidence for the pathway: by sequence model
Step 5 of 5: Pyridoxine 5'-phosphate synthase, gene pdxJ (c3088), UniProt Q8FF18, EC 2.6.99.2
  3-amino-2-oxopropyl phosphate + 1-deoxy-D-xylulose 5-phosphate = pyridoxine 5'-phosphate + phosphate + 2 H2O + H(+) [RHEA:15265]
  Location: Cytoplasm
  Evidence for the pathway: by sequence model
